MCM5 (Homo sapiens): relations recorded in PhosphoSitePlus

MCM5 has its phosphorylation controlled by CHEK1 [PMID 21851590].